Signed pathway graph from BioCarta. Organism: Homo sapiens.

- CASP8 is released or formed from FADD/Caspase 8
- CASP8 activates or gives rise to (+) CASP3 0-0
- CASP2 activates or gives rise to (+) CASP2 0-0
- CASP3 activates or gives rise to (+) CASP3 0-0
- Lamin A/C/Lamin B1/Lamin B2 activates or gives rise to (+) Lamin A/C/Lamin B1/Lamin B2 (cleaved)
- TNF-alpha/TNF R1/SODD is a complex of TNF R1/SODD, TNF
- BAG4 is released or formed from TRAF2, CRADD, RIPK1, MADD, TRADD, TNF-alpha/TNF R1/SODD, BIRC3
- TNF-alpha/TNF R1/RIP/RAIDD/MADD/TRADD/TRAF2/cIAP is a complex of TRAF2, CRADD, RIPK1, MADD, TRADD, TNF-alpha/TNF R1/SODD, BIRC3
- TNF-alpha/TNF R1/RIP/RAIDD/MADD/TRADD/TRAF2/cIAP activates or gives rise to (+) CASP2 0-0; MAP2K4
- CASP2 0-0 activates or gives rise to (+) Lamin A/C/Lamin B1/Lamin B2 (cleaved)
- CASP2 0-0 inhibits (-) Lamin A/C/Lamin B1/Lamin B2 (cleaved)
- FADD is released or formed from TNF-alpha/TNF R1/RIP/RAIDD/MADD/TRADD/TRAF2/cIAP, FADD/Caspase 8

Genes (13): BAG4, BIRC3, CASP2, CASP3, CASP8, CRADD, FADD, MADD, MAP2K4, RIPK1, TNF, TRADD, TRAF2

Pathway: tnfr1 signaling pathway